Organism: Homo sapiens
Source: UniProt keyword, keyword

Members (19):
- CD163, CRP, F2, F8, FN1, HP, IL6, ITIH4, MRGPRX1, ORM1, ORM2, REG3A, REG3G, SAA1, SAA2, SAA4, SERPINA1, SERPINA3, SERPINF2

Category: Acute phase